Pathway figure: Networks constructed by Ingenuity Pathway Analysis from enriched genes in the European ancestry cohort
Paper: Genome-Wide Association Study and Rare Variant Association Studies of Strabismus in the All of Us Research Program. Kyoung A Viola Lee, et al. Ophthalmol Sci. 2025;5(6). PMC12362109, F3
Automatic matches of the figure's words to Homo sapiens gene names (unchecked): SAXO5, PTPRD, CACNA1B, DYSF, HLA-DQB1, IL6ST, APP, GRIN3B, DES, HSPB2, PPP3CA, SIRT3, CLIP4, ZNRF4, TPK1, PSMD14, KLF4, SIRT1, EZH2, CREBBP, ZFP36L2, PPME1, FANCI, C9orf43, PSMC4, MYH1, PKNOX1, VRK3, CMYA5, POFUT2, HTT, PPARGC1A, NEK4, ADAMTS20, DDX39A, DMRT1, ZNF324B, VAPB, OR51M1, TEFM, KBTBD6, SLC25A10, KBTBD7, NSUN4, TMEM192, TXNDC12, ERAL1, SRP14, SQSTM1, GAPDHS, BIRC3, ZRANB1, REXO4, PTBP1, VIRMA, RNF4, ANLN, CIT, UBAC1, SRP72, AURKB, TRIM28, MYBBP1A, WDR62, MEPCE, BMP2K, ZNF468

Caption: Networks constructed by Ingenuity Pathway Analysis from enriched genes in the European ancestry cohort. A, EUR strabismus network 1. B, EUR strabismus network 2. C, EUR strabismus network 3. EUR = European
